Organism: Homo sapiens
Source: CollecTRI2
Regulator class: DNA-binding transcription factor
Content: signed links from curated resources and from text mining of abstracts (ExTRI2); counts in brackets are statements of an increase or a decrease

Activated targets (28):
- AICDA (activation induced cytidine deaminase): ExTRI2 (2 up, 0 down); PMID 27457619, 12717431
- BAX (BCL2 associated X, apoptosis regulator): ExTRI2, NTNU Curated (6 up, 1 down); PMID 19054058, 16449966
- BMP7 (bone morphogenetic protein 7): ExTRI2; PMID 16120655
- CASP2 (caspase 2): ExTRI2; PMID 16177095
- CCL2 (C-C motif chemokine ligand 2): ExTRI2 (3 up, 0 down); PMID 26629403
- CD5L (CD5 molecule like): ExTRI2; PMID 35922474
- CDKN2A (cyclin dependent kinase inhibitor 2A): TFactS; PMID 17639499
- CGB5 (chorionic gonadotropin subunit beta 5): ExTRI2; PMID 34329970
- CXCR4 (C-X-C motif chemokine receptor 4): ExTRI2 (2 up, 0 down); PMID 23803189
- EFNB2 (ephrin B2): ExTRI2 (2 up, 0 down); PMID 22622516
- ELF2 (E74 like ETS transcription factor 2): ExTRI2; PMID 25693514
- FOXO1 (forkhead box O1): ExTRI2; PMID 25691468
- FOXP1 (forkhead box P1): ExTRI2; PMID 25691468
- FSHB (follicle stimulating hormone subunit beta): ExTRI2 (3 up, 0 down); PMID 20463050, 30715256
- HES1 (hes family bHLH transcription factor 1): GOA; PMID 17681138
- HRAS (HRas proto-oncogene, GTPase): ExTRI2; PMID 32760207
- IL10 (interleukin 10): ExTRI2; PMID 21191065
- IL5 (interleukin 5): ExTRI2; PMID 24115031
- LGR5 (leucine rich repeat containing G protein-coupled receptor 5): ExTRI2; PMID 34692671
- MDC1 (mediator of DNA damage checkpoint 1): ExTRI2; PMID 37170184
- MMP2 (matrix metallopeptidase 2): ExTRI2 (3 up, 3 down); PMID 19267405, 23803189, 31114245
- MNDA (myeloid cell nuclear differentiation antigen): ExTRI2; PMID 16556596
- NEUROD6 (neuronal differentiation 6): ExTRI2; PMID 19477940
- NPPA (natriuretic peptide A): ExTRI2; PMID 16556596
- SOX13 (SRY-box transcription factor 13): ExTRI2; PMID 29222418
- SOX4 (SRY-box transcription factor 4): ExTRI2; PMID 29222418
- TF (transferrin): ExTRI2; PMID 11316735
- ZBTB16 (zinc finger and BTB domain containing 16): ExTRI2 (2 up, 1 down); PMID 30012846, 24244015

Repressed targets (60):
- ELK1 (ETS transcription factor ELK1): ExTRI2 (1 up, 1 down); PMID 25693514, 17404577
- CDKN1C (cyclin dependent kinase inhibitor 1C): ExTRI2; PMID 21964314
- FSHR (follicle stimulating hormone receptor): ExTRI2; PMID 19059411
- BMP4 (bone morphogenetic protein 4): ExTRI2 (1 up, 1 down); PMID 32139667
- CCND2 (cyclin D2): ExTRI2; PMID 15294959
- TP53 (tumor protein p53): ExTRI2 (1 up, 3 down); PMID 19618124, 12021231, 12087069
- IL9 (interleukin 9): ExTRI2 (0 up, 2 down); PMID 26322481
- FASN (fatty acid synthase): ExTRI2 (0 up, 2 down); PMID 10585876
- VPREB3 (V-set pre-B cell surrogate light chain 3): ExTRI2; PMID 24493312
- SERPINE1 (serpin family E member 1): ExTRI2 (0 up, 3 down); PMID 28159972, 33938911
- CDKN1A (cyclin dependent kinase inhibitor 1A): ExTRI2, TFactS (4 up, 7 down); PMID 17639499, 27650540, 12021231, 23342268, 20947825, 22698403, 26629403, 19477940 and 4 more
- WNT2B (Wnt family member 2B): ExTRI2; PMID 19360354
- ID1 (inhibitor of DNA binding 1): ExTRI2; PMID 23060149, 7864897
- MMP3 (matrix metallopeptidase 3): ExTRI2 (0 up, 3 down); PMID 23022473
- ADIPOQ (adiponectin, C1Q and collagen domain containing): ExTRI2, NTNU Curated (0 up, 5 down); PMID 18669923, 18796641, 33920997
- ETS1 (ETS proto-oncogene 1, transcription factor): ExTRI2; PMID 37871574
- CXCL3 (C-X-C motif chemokine ligand 3): ExTRI2 (0 up, 2 down); PMID 24854879
- CTNNB1 (catenin beta 1): ExTRI2 (1 up, 2 down); PMID 21030215, 30520117
- GATA4 (GATA binding protein 4): ExTRI2; PMID 34421098
- PIK3R1 (phosphoinositide-3-kinase regulatory subunit 1): ExTRI2; PMID 32039486
- ABCB1 (ATP binding cassette subfamily B member 1): ExTRI2; PMID 30008847
- COL1A2 (collagen type I alpha 2 chain): ExTRI2, TFactS (0 up, 2 down); PMID 16126788
- RUNX2 (RUNX family transcription factor 2): ExTRI2; PMID 29907859
- TCF3 (transcription factor 3): ExTRI2, TRRUST (0 up, 2 down); PMID 24492847, 27974197, 22057288
- FOXP3 (forkhead box P3): ExTRI2, NTNU Curated (3 up, 3 down); PMID 21131965, 27974197, 28990057
- NUP62 (nucleoporin 62): ExTRI2 (0 up, 3 down); PMID 35209718
- CDKN1B (cyclin dependent kinase inhibitor 1B): ExTRI2 (2 up, 8 down); PMID 17404577, 23342268, 12021231, 23022473, 18069898, 15294959, 32348770, 12087069
- BCL6 (BCL6 transcription repressor): ExTRI2; PMID 21857655
- KISS1 (KiSS-1 metastasis suppressor): ExTRI2 (1 up, 1 down); PMID 34620174
- OLFM4 (olfactomedin 4): ExTRI2; PMID 31862843
- ALPL (alkaline phosphatase, biomineralization associated): NTNU Curated; PMID 18287524
- IL13 (interleukin 13): ExTRI2 (1 up, 4 down); PMID 25010390, 21924496
- MMP1 (matrix metallopeptidase 1): ExTRI2 (0 up, 2 down); PMID 31215762
- MYOD1 (myogenic differentiation 1): ExTRI2; PMID 8759016
- NOTCH1 (notch receptor 1): ExTRI2, NTNU Curated (0 up, 3 down); PMID 19605688
- CXCR5 (C-X-C motif chemokine receptor 5): ExTRI2; PMID 21857655
- GATA3 (GATA binding protein 3): ExTRI2; PMID 24064669
- ACTA2 (actin alpha 2, smooth muscle): ExTRI2; PMID 24516656
- IL17A (interleukin 17A): ExTRI2 (1 up, 1 down); PMID 28990057, 24064669
- VEGFA (vascular endothelial growth factor A): ExTRI2, TRRUST (3 up, 1 down); PMID 16926250, 22075252
- NEUROD1 (neuronal differentiation 1): ExTRI2; PMID 35625884
- BGLAP (bone gamma-carboxyglutamate protein): NTNU Curated; PMID 18287524
- CCNA2 (cyclin A2): ExTRI2 (1 up, 1 down); PMID 17404577, 15294959
- EGR1 (early growth response 1): ExTRI2, NTNU Curated (0 up, 3 down); PMID 23523789, 30012846
- HAS2 (hyaluronan synthase 2): ExTRI2 (0 up, 3 down); PMID 33380173
- FAS (Fas cell surface death receptor): NTNU Curated; PMID 10585876
- DCTN6 (dynactin subunit 6): ExTRI2 (2 up, 11 down); PMID 12021231, 37662222, 10473767, 23342268, 23022473, 17404577
- ACTA1 (actin alpha 1, skeletal muscle): ExTRI2 (1 up, 3 down); PMID 35780298, 33273801
- CDH1 (cadherin 1): ExTRI2 (3 up, 2 down); PMID 31114245, 17639499, 34462424, 19267405
- ICAM1 (intercellular adhesion molecule 1): ExTRI2 (0 up, 2 down); PMID 36910152
- VCAM1 (vascular cell adhesion molecule 1): ExTRI2 (0 up, 6 down); PMID 23042815
- FN1 (fibronectin 1): ExTRI2 (1 up, 4 down); PMID 28159972, 33273801, 33938911, 35780298
- AKT1 (AKT serine/threonine kinase 1): ExTRI2; PMID 32039486
- CKM (creatine kinase, M-type): ExTRI2, NTNU Curated (0 up, 3 down); PMID 9016574
- MYOG (myogenin): ExTRI2; PMID 22326917
- PRDM1 (PR/SET domain 1): ExTRI2; PMID 37871574
- FOS (Fos proto-oncogene, AP-1 transcription factor subunit): ExTRI2; PMID 37871574
- SMARCC1 (SWI/SNF related BAF chromatin remodeling complex subunit C1): ExTRI2, NTNU Curated (0 up, 3 down); PMID 15016815
- RORC (RAR related orphan receptor C): ExTRI2 (1 up, 1 down); PMID 25775432, 29222418
- ANGPT1 (angiopoietin 1): ExTRI2; PMID 24516656

Targets with no sign in the literature, given a positive sign by the database's default rules (25):
- HAS1 (hyaluronan synthase 1): ExTRI2; PMID 33380173
- ITGA6 (integrin subunit alpha 6): ExTRI2; PMID 34520124
- DLX2 (distal-less homeobox 2): ExTRI2; PMID 38187542
- BCLAF1 (BCL2 associated transcription factor 1): ExTRI2; PMID 21148110
- CD244 (CD244 molecule): ExTRI2; PMID 26232435
- SOX2 (SRY-box transcription factor 2): ExTRI2; PMID 38187542
- RUNX1 (RUNX family transcription factor 1): ExTRI2; PMID 38187542
- SOX10 (SRY-box transcription factor 10): ExTRI2; PMID 29299138
- ZBTB7B (zinc finger and BTB domain containing 7B): ExTRI2; PMID 20038637
- NFIX (nuclear factor I X): ExTRI2; PMID 38187542
- CCR6 (C-C motif chemokine receptor 6): ExTRI2; PMID 22034493
- EGR2 (early growth response 2): ExTRI2; PMID 30012846
- TP63 (tumor protein p63): ExTRI2; PMID 38187542
- SPIB (Spi-B transcription factor): ExTRI2; PMID 27974197
- MMP9 (matrix metallopeptidase 9): ExTRI2; PMID 17639499
- ZNF536 (zinc finger protein 536): ExTRI2; PMID 38187542
- SOCS3 (suppressor of cytokine signaling 3): ExTRI2; PMID 27974197
- PITX2 (paired like homeodomain 2): ExTRI2; PMID 38187542
- MITF (melanocyte inducing transcription factor): ExTRI2; PMID 29299138
- PITX1 (paired like homeodomain 1): ExTRI2; PMID 38187542
- HOXB8 (homeobox B8): ExTRI2; PMID 21148110
- GRHL3 (grainyhead like transcription factor 3): ExTRI2; PMID 38187542
- NKX2-3 (NK2 homeobox 3): ExTRI2; PMID 38187542
- TBX1 (T-box transcription factor 1): ExTRI2; PMID 38187542
- AVP (arginine vasopressin): ExTRI2; PMID 19217292

Regulator: ID3 (inhibitor of DNA binding 3)
